# CUL9
Type: protein
Organism: Homo sapiens
Identifier: Q8IWT3
Protein name: Cullin-9

Curated causal relations that act on it:
NAE (complex: NAE1, UBA3) up-regulates the activity of CUL9 by neddylation.
  Evidence (PMID 25504797; Homo sapiens): The family of cullin proteins is the most established target for NEDD8. In humans, it is composed of seven cullins (Cul1, 2, 3, 4A, 4B, 5 and 7), whereas PARC (CUL9) and APC2 (component of the anaphase promoting complex APC) contain a cullin-homology domain. All cullins are modified with NEDD8The role of cullin NEDDylation is to enhance the activity of the CRLs and subsequent ubiquitination and degradation of the regulated substrates.

Ub:E2 (complex: E2 conjugating enzyme, Ubiquitin) up-regulates the activity of CUL9 by ubiquitination.
  Evidence (PMID 34199813; Homo sapiens): The ubiquitination process is mediated sequentially by three classes of enzymes consisting of a Ub-activating enzyme E1, a Ub-conjugating enzyme E2, and a Ub ligase E3. Ub is first activated by E1 in an adenosine 5′-triphosphate (ATP)-dependent manner t